Organism: Nostoc sp. (strain PCC 7120 / SAG 25.82 / UTEX 2576)

Member: GTP 3',8-cyclase, gene moaA (all3865), UniProt Q8YQG6, EC 4.1.99.22
  GTP + AH2 + S-adenosyl-L-methionine = (8S)-3',8-cyclo-7,8-dihydroguanosine 5'-triphosphate + 5'-deoxyadenosine + L-methionine + A + H(+) [RHEA:49576]
  Cofactors: [4Fe-4S] cluster
  Function: Catalyzes the cyclization of GTP to (8S)-3',8-cyclo-7,8-dihydroguanosine 5'-triphosphate.
  Evidence for the pathway: by sequence model
Member: Cyclic pyranopterin monophosphate synthase, gene moaC (alr3382), UniProt Q8YRR1, EC 4.6.1.17
  (8S)-3',8-cyclo-7,8-dihydroguanosine 5'-triphosphate = cyclic pyranopterin phosphate + diphosphate [RHEA:49580]
  Function: Catalyzes the conversion of (8S)-3',8-cyclo-7,8-dihydroguanosine 5'-triphosphate to cyclic pyranopterin monophosphate (cPMP).
  Evidence for the pathway: by sequence model
Member: Molybdopterin synthase catalytic subunit, gene moaE (all1638), UniProt Q8YWH5, EC 2.8.1.12
  2 [molybdopterin-synthase sulfur-carrier protein]-C-terminal-Gly-aminoethanethioate + cyclic pyranopterin phosphate + H2O = molybdopterin + 2 [molybdopterin-synthase sulfur-carrier protein]-C-terminal Gly-Gly + 2 H(+) [RHEA:26333]
  Function: Converts molybdopterin precursor Z into molybdopterin. This requires the incorporation of two sulfur atoms into precursor Z to generate a dithiolene group. The sulfur is provided by MoaD (By similarity).
Member: Molybdopterin molybdenumtransferase, gene moeA (all5136), UniProt Q44243, EC 2.10.1.1
  adenylyl-molybdopterin + molybdate = Mo-molybdopterin + AMP + H(+) [RHEA:35047]
  Cofactors: Mg(2+)
  Function: Catalyzes the insertion of molybdate into adenylated molybdopterin with the concomitant release of AMP.

Pathway: molybdopterin biosynthesis (cofactor biosynthesis) in Nostoc sp. (strain PCC 7120 / SAG 25.82 / UTEX 2576).
